trimethylsulfonium:tetrahydrofolate N-methyltransferase
KEGG reaction R02573

Equation
Trimethylsulfonium + Tetrahydrofolate <=> Dimethyl sulfide + 5-Methyltetrahydrofolate

Compounds
* Tetrahydrofolate (C00101, C19H23N7O6)
* 5-Methyltetrahydrofolate (C00440, C20H25N7O6)
* Dimethyl sulfide (C00580, C2H6S)
* Trimethylsulfonium (C01008, C3H9S)

Substrate-product pairs
* Tetrahydrofolate / 5-Methyltetrahydrofolate (RC00113)
* Dimethyl sulfide / Trimethylsulfonium (RC00124)

Pathways
* One carbon pool by folate (map00670)

Enzymes
* trimethylsulfonium---tetrahydrofolate N-methyltransferase (EC 2.1.1.19)

Cross-references
* RHEA: 13696
